Ortholog: type III secretion system protein
KEGG ortholog K22514
Symbol: spaN, invJ

## Functional classification
KEGG Orthology (KO) > Brite Hierarchies > Protein families: signaling and cellular processes > Secretion system
Secretion system > Type III secretion system > Type III secretion related proteins

## Cross-references
TC: 3.A.6.1

## References
Collazo CM et al. Functional analysis of the Salmonella typhimurium invasion genes invl and invJ and identification of a target of the protein secretion apparatus encoded in the  inv locus. Mol Microbiol 15:25-38 (1995) PMID:7752894
